2-Hydroxy-7-methoxy-5-methyl-1-naphthoyl-CoA
KEGG compound C20842

Properties
- Formula: C34H46N7O19P3S
- Exact mass: 981.1782
- Mol weight: 981.75

Reactions
- ATP + 2-Hydroxy-7-methoxy-5-methyl-1-naphthoate + CoA <=> AMP + Diphosphate + 2-Hydroxy-7-methoxy-5-methyl-1-naphthoyl-CoA (R10771, EC 6.2.1.43)

Pathways
- Biosynthesis of enediyne antibiotics (map01059)
- Metabolic pathways (map01100)
- Biosynthesis of secondary metabolites (map01110)

Modules
- Neocarzinostatin naphthoate moiety biosynthesis, malonyl-CoA => 2-hydroxy-5-methyl-1-naphthoate => 2-hydroxy-7-methoxy-5-methyl-1-naphthoyl-CoA (M00830)

Cross-references
- PubChem: 254741308
